A compound

## Properties
* Formula: C11H16N2O8
* Exact mass: 304.0907
* Mol weight: 304.25

## Reactions
* ATP + N-Acetyl-L-aspartate + L-Glutamate <=> ADP + Orthophosphate + this compound (R10678, EC 6.3.2.41, 6.3.2.42)
* this compound + H2O <=> N-Acetyl-L-aspartate + L-Glutamate (R10687, EC 3.4.17.21)
* N-Acetylaspartylglutamylglutamate + H2O <=> this compound + L-Glutamate (R10688, EC 3.4.17.21)
* ATP + this compound + L-Glutamate <=> ADP + Orthophosphate + N-Acetylaspartylglutamylglutamate (R10693, EC 6.3.2.42)

## Pathways
* Alanine, aspartate and glutamate metabolism (map00250)
* Metabolic pathways (map01100)
* Neuroactive ligand-receptor interaction (map04080)
* Prostate cancer (map05215)

The compound described above: N-Acetylaspartylglutamate
KEGG compound C12270
Also called: NAAG; Isospaglumic acid; N-Acetyl-L-aspartyl-L-glutamate

## Cross-references
* CAS: 3106-85-2
* PubChem: 14415
* ChEBI: 191259 73688
* J-GLOBAL: J22.752H
